Mir425 (MGI:MGI:3619401)
Organism: Mus musculus
Type: Gene Ontology causal activity model

Annotated activities:
- Mir425 acts causally upstream of or within cellular response to amino acid stimulus (occurs in liver) [direct assay: PMID 20548288]
- Mir425 acts causally upstream of or within long-term synaptic potentiation [expression pattern: PMID 25858512]
- Mir425 acts causally upstream of or within cellular response to lipopolysaccharide [direct assay: PMID 18762567]